Organism: Homo sapiens

Receptors in cell-cell communication lists:
- INS (Insulin): listed by CellPhoneDB (via LIANA)

Ligand: IDE
Protein name: Insulin-degrading enzyme